Organism: Pseudomonas aeruginosa PAO1
Source: PAMDB

Proteins:
probable glycerophosphoryl diester phosphodiesterase (PA2352); Glycerophosphoryl diester phosphodiesterase (glpQ, PA0347); Aerobic glycerol-3-phosphate dehydrogenase (glpD, PA3584); probable FAD-dependent glycerol-3-phosphate dehydrogenase (PA3025)

Metabolites:
dihydroxyacetone+phosphate; H2O; sn-glycerol+3-phosphate; H+

Pathway: glycerophosphodiester degradation (PWY-6952)